EC 3.1.3.4: phosphatidate phosphatase (BRENDA) (part 6 of 14)
Reaction: a 1,2-diacylglycerol 3-phosphate + H2O = a 1,2-diacyl-sn-glycerol + phosphate

Ki:
- Ki-value for phosphatidic acid competitive with respect to diacylglycerol diphosphate : 0.12 mol%. Ki-value for diacylglycerol diphosphate competitive with respect to phosphatidic acid: 0.12 mol%; Saccharomyces cerevisiae [Furneisen 2000]

IC50:
- 0.091 mM for Mn2+ (IC50: 0.066 mM, reaction with phosphatidic acid. IC50: 0.01 mM, reaction with diacylglycerol diphosphate. IC50: 0.091 mM, reaction with lysophosphatidic acid); Saccharomyces cerevisiae [Furneisen 2000]
- 0.17 mM for NEM (IC50: 0.23 mM, reaction with phosphatidic acid. IC50: 0.12 mM, reaction with diacylglycerol diphosphate. IC50: 0.17 mM, reaction with lysophosphatidic acid); Saccharomyces cerevisiae [Furneisen 2000]
- 0.2 mM for propranolol (at 30°C, in 50 mM Tris-HCl buffer, pH 7.5, 1 mM MgCl2, and 0.2 mM substrate); Saccharomyces cerevisiae [Havriluk 2008]
- 1.2 mM for Co2+ (IC50: 0.029 mM, reaction with phosphatidic acid. IC50: 1.1 mM, reaction with diacylglycerol diphosphate. IC50: 1.2 mM, reaction with lysophosphatidic acid); Saccharomyces cerevisiae [Furneisen 2000]
- 1.3 mM for Phenylglyoxal (at 30°C, in 50 mM Tris-HCl buffer, pH 7.5, 1 mM MgCl2, and 0.2 mM substrate); Saccharomyces cerevisiae [Havriluk 2008]
- 2.5 mM for Phenylglyoxal (IC50: 7 mM, reaction with phosphatidic acid. IC50: 3.4 mM, reaction with diacylglycerol diphosphate. IC50: 2.5 mM, reaction with lysophosphatidic acid); Saccharomyces cerevisiae [Furneisen 2000]
- 7.17 mM for propranolol (IC50: 2.51 mM, reaction with phosphatidic acid. IC50: 1.68 mM, reaction with diacylglycerol diphosphate. IC50: 7.17 mM, reaction with lysophosphatidic acid); Saccharomyces cerevisiae [Furneisen 2000]
- 8.2 mM for Ca2+ (IC50: 15 mM, reaction with phosphatidic acid. IC50: 7.1 mM, reaction with diacylglycerol diphosphate. IC50: 8.2 mM, reaction with lysophosphatidic acid); Saccharomyces cerevisiae [Furneisen 2000]

KM:
- Km-value for phosphatidic acid: 0.05 mol%, Km-value for diacylglycerol diphosphate: 0.07 mol%, KM-value for lysophosphatidate : 0.08 mol%; Saccharomyces cerevisiae [Furneisen 2000]
- kinetic analysis, PA phosphatase activity on phosphatidate is cooperative; Saccharomyces cerevisiae [Carman 1997]
- kinetic model; Saccharomyces cerevisiae [Han 2007]
- kinetics of the PAP1 activities of the three lipin proteins, surface dilution kinetic model using micelles of Triton X-100, each lipin exhibits a strong positive cooperativity for phosphatidic acid; Mus musculus [Donkor 2007]
- kinetics of the recombinant His6-tagged PAP2L2; Parageobacillus toebii [Zhang 2008a]
- steady-state kinetics, recombinant wild-type and mutant PAH1, overview; Saccharomyces cerevisiae [Han 2006]
- 0.0054 mM for phosphatidic acid; Rattus norvegicus [Casola 1979]
- 0.022 mM for ceramide-1-phosphate (pH 6.5, 37°C); Eimeria tenella [Guo 2015]
- 0.024 mM for 2-(4,4-difluoro-5,7-dimethyl-4-bora-3a,4a-diaza-s-indacene-3-pentanoyl)-1-hexadecanoyl-sn-glycero-3-phosphate (pH 7.5, 37°C, crude enzyme preparation); Rattus norvegicus [Burgdorf 2008]
- 0.028 mM for sphingosine-1-phosphate (pH 6.5, 37°C); Eimeria tenella [Guo 2015]
- 0.032 mM for phosphatidic acid (enzyme form PAP2B); Rattus norvegicus [Fleming 1995]
- 0.041 mM for diacylglycerol diphosphate (pH 6.5, 37°C, recombinant isozyme DPPL1); Homo sapiens [Takeuchi 2007]
- 0.046 mM for lysophosphatidate (pH 6.5, 37°C); Eimeria tenella [Guo 2015]
- 0.05 mM for phosphatidic acid; Saccharomyces cerevisiae, Rattus norvegicus [Hosaka 1984, Hosaka 1975]
- 0.052 mM for ceramide-1-phosphate (pH 6.5, 37°C); Eimeria tenella [Guo 2015]
- 0.062 mM for phosphatidic acid; Homo sapiens [Taylor 1993]
- 0.08 mM for phosphatidic acid (enzyme form PT); Rattus norvegicus [Wells 1986]
- 0.083 mM for lysophosphatidate (pH 6.5, 37°C); Eimeria tenella [Guo 2015]
- 0.098 mM for phosphatidic acid (in presence of various polyamines); Rattus norvegicus [Jamdar 1983]
- 0.1 mM for phosphatidic acid (phosphatidate dispersed in sonicated microsomal lipid); Rattus norvegicus [Ide 1985]
- 0.104 mM for diacylglycerol diphosphate (pH 6.5, 37°C, recombinant isozyme DPPL2); Homo sapiens [Takeuchi 2007]
- 0.14 mM for phosphatidic acid; Rattus norvegicus [Schoonderwoerd 1990]
- 0.16 mM for phosphatidic acid (enzyme forms D250 and E); Rattus norvegicus [Wells 1986]
- 0.16 mM for phosphatidic acid (phosphatidate bound to microsomal membrane); Rattus norvegicus [Ide 1985]
- 0.16 mM for phosphatidic acid (without polyamines); Rattus norvegicus [Jamdar 1983]
- 0.179 mM for lysophosphatidate (pH 6.5, 37°C); Eimeria tenella [Guo 2015]
- 0.237 mM for sphingosine-1-phosphate (pH 6.5, 37°C); Eimeria tenella [Guo 2015]
- 0.26 mM for sphingosine-1-phosphate (pH 6.5, 37°C); Eimeria tenella [Guo 2015]
- 0.277 mM for phosphatidic acid (pH 6.5, 37°C, recombinant isozyme DPPL1); Homo sapiens [Takeuchi 2007]
- 0.284 mM for phosphatidate (pH 6.5, 37°C); Eimeria tenella [Guo 2015]
- 0.295 mM for lysophosphatidic acid (pH 6.5, 37°C, recombinant isozyme DPPL1); Homo sapiens [Takeuchi 2007]
- 0.355 mM for phosphatidate (pH 6.5, 37°C); Eimeria tenella [Guo 2015]
- 0.369 mM for phosphatidate (pH 6.5, 37°C); Eimeria tenella [Guo 2015]
- 0.43 mM for phosphatidic acid (wild type enzyme, pH and temperature not specified in the publication); Saccharomyces cerevisiae [Karanasios 2010]
- 0.506 mM for phosphatidic acid (pH 6.5, 37°C, recombinant isozyme DPPL2); Homo sapiens [Takeuchi 2007]
- 0.58 mM for lysophosphatidic acid (pH 6.5, 37°C, recombinant isozyme DPPL2); Homo sapiens [Takeuchi 2007]
- 0.5954 mM for 1,2-diacyl-sn-glycerol-3-phosphate (pH 6.5, 53°C); Momordica charantia [Cao 2014]
- 0.67 mM for phosphatidic acid; Bos taurus [Pasquare de Garcia 1986]
- 0.67 mM for phosphatidic acid (without ATP); Rattus norvegicus [Berglund 1989]
- 1.2 mM for phosphatidic acid (in presence of 2 mM ATP); Rattus norvegicus [Berglund 1989]
- 1.4 mM for dioctanoyl phosphatidic acid; Homo sapiens [English 1997]

Specific activity:
- development of a HPLC-fluorescence detection method, overview; Homo sapiens, Rattus norvegicus [Burgdorf 2008]
- enzyme assay; Rattus norvegicus [Martin 1991]
- expression levels in uteri and livers of nondiabetic C57BL6 and CD-1 mice, and diabetic NOD mice and Pd-NOD mice, overview; Mus musculus [Gowri 2007]
- recombinant wild-type and mutant PAH1, assay in presence of Triton X-100 at 2 mM; Saccharomyces cerevisiae [Han 2006]
- 0.00035 µmol/min/mg (LPP3 activity against FTY720-P); Homo sapiens [Mechtcheriakova 2007]
- 0.00285 µmol/min/mg (LPP3 activity against sphingosine 1-phosphate); Homo sapiens [Mechtcheriakova 2007]
- 0.1175 µmol/min/mg; Homo sapiens [English 1997]
- 1.37 µmol/min/mg; Saccharomyces cerevisiae [Hosaka 1984]
- 1.4 µmol/min/mg (recombinant vacuole membranes of intact vacuoles from overexpressing transgenic mutant DTY1); Saccharomyces cerevisiae [Han 2004]
- 10 µmol/min/mg; Rattus norvegicus [Fleming 1995]
- 10.32 µmol/min/mg; Rattus norvegicus [Butterwith 1984]
- 12.78 µmol/min/mg; Acholeplasma laidlawii [Berg 1997]
- 15.8 µmol/min/mg; Sus scrofa [Kanoh 1992]
- 165 µmol/min/mg; Rattus norvegicus [Hosaka 1975]
- 2.35 µmol/min/mg; Saccharomyces cerevisiae [Morlock 1991]
- 312 µmol/min/mg (pH 6.5, 53°C); Momordica charantia [Cao 2014]
- 33.3 µmol/min/mg (purified recombinant His6-tagged PAP2L2); Parageobacillus toebii [Zhang 2008a]
- 5.2 µmol/min/mg (pure enzyme, radioactive assay); Saccharomyces cerevisiae [Havriluk 2008]
- 5.6 µmol/min/mg (pure enzyme, colorimetric assay); Saccharomyces cerevisiae [Havriluk 2008]
- 7 µmol/min/mg (recombinant vacuole membranes of Triton X-100-ruptured vacuoles from overexpressing transgenic mutant DTY1); Saccharomyces cerevisiae [Han 2004]

Function:
- malfunction (LPP1 hypomorph mice (Ppap2atr/tr) have depleted LPP1 expression in most tissues. Lysophosphatidate concentrations in the plasma are higher in Ppap2atr/tr mice compared with controls. Embryos from LPP3 knockout mice fail to form a chorio-allantoic placenta and yolk sac vasculature and some embryos show shortening of the anterior-posterior axis similar to axin deficiency, a critical regulator of Wnt signaling. LPP2 knockout mice are fertile and viable with no obvious phenotype); Mus musculus [Brindley 2009b]
- malfunction (LPP3 deficiency, specifically targeted at vascular cell types, induces endothelial permeability, promotes leukocyte adhesion to endothelial cells and stimulates smooth muscle cell proliferation. Hepatocyte-specific Plpp3 deficiency, by modulating the plasma lipidome, exacerbates atherosclerosis development in Apoe-/-x01mice); Mus musculus [Busnelli 2018]
- malfunction (LPP3 deficiency, specifically targeted at vascular cell types, induces endothelial permeability, promotes leukocyte adhesion to endothelial cells, and stimulates smooth muscle cell proliferation); Homo sapiens [Busnelli 2018]
- malfunction (LPP3 silencing in human primary aortic endothelial cells enhances secretion of inflammatory cytokines, leucocyte adhesion, cell survival, and migration and impairs angiogenesis, whereas wild-type LPP3 overexpression reversed these effects and induces apoptosis); Homo sapiens [Touat-Hamici 2016]
- malfunction (RNAi downregulation of lpin-1 for 48 hours or longer results in 100% embryonic lethality on N2 worms. Inactivation of lpin-1 promotes bi-nucleation. Co-depletion of lpin-1 and lamin significantly rescues the effect of lpin-1 depletion on nuclear envelope breakdown); Caenorhabditis elegans [Gorjanacz 2009]
- malfunction (catalytically deficient FLAG-tagged H223L LPP1 mutant can form an oligomer with wild-type LPP1, whereby wild-type LPP1 activity is preserved in the oligomer); Cavia porcellus [Long 2008]
- malfunction (cell death-inducing stresses are required for defense activation in DS1-phosphatidic acid phosphatase-silenced Nicotiana benthamiana); Nicotiana benthamiana [Nakano 2015]
- malfunction (cells lacking phosphatidate phosphatase are sensitive to exogenous fatty acids in the order of toxicity palmitoleic acid > oleic acid > palmitic acid); Saccharomyces cerevisiae [Fakas 2011]
- malfunction (deletion of PAH1 leads to the accumulation of phosphatidic acid but also the concomitant reduction of 1,2-diacyl-sn-glycerol and triacylglycerol levels and changes in phosphatidylethanolamine and phosphatidylcholine amounts. Mammalian lipins can rescue the yeast pah1DELTA mutant. A septuple S/T-P Pah1p phosphorylation null mutant displays higher specific activity when compared to the wild-type enzyme. Mutations in Pah1p result in transcriptional derepression of UAS(INO)-containing genes. Overexpression of the more active septuple S/T-P Pah1p phosphorylation null mutant causes inositol auxotrophy, which can be rescued by the deletion of the Opi1p repressor. Pah1DELtAopi1DELTA double mutant exhibits a synergistic effect on the transcriptional derepression of two UAS(INO)-containing genes, INO1 and OPI3. PAH1 mutants display irregularly shaped nuclei with long stacks of membranes that contain nuclear pores and appear to be in contact with the nuclear envelope. Inactivation of the phosphatidic acid signals downstream of Pah1p by either deleting the transcriptional activator Ino2p or overexpressing the repressor Opi1p, can restore normal nuclear shape in nem1DELTA spo7DELTA or pah1DELTA deletion mutants); Saccharomyces cerevisiae [Siniossoglou 2009]
- malfunction (depletion of LPP3 results in destabilization of beta-catenin, which in turn reduces fibronectin synthesis and deposition, which results in inhibition of endothelial cell migration. Reexpression of beta-catenin but not p120-catenin in LPP3-depleted endothelial cells restores de novo synthesis of fibronectin, which mediates endothelial cell migration and formation of branching point structures. LPP3-RAD mutant, which is defective for integrin binding and a LPP3-PD mutant, which is defective for phosphatase activity stimulate lymphoid enhancer binding factor 1-dependent transcription 3- or 5fold, respectively. The LPP3 mutant that lacks both adhesion and lipid phosphatase domains (hLPP3-RAD+PD) fails to stimulate luciferase activity); Homo sapiens [Humtsoe 2010]
- malfunction (double mutant pah1pah2 plants have decreased phosphatidic acid hydrolysis, thus affecting the eukaryotic pathway of galactolipid synthesis. Upon phosphate starvation, pah1pah2 plants are severely impaired in growth and membrane lipid remodeling. PAP activity in the supernatant fraction of pah1pah2 mutant leaves is decreased by approximately 40% as compared to that in wild-type leaves. Defect in PAP activity in vivo in rosette leaves of pah1pah2 mutants. Relative amount of phosphatidic acid increases to 1.61fold in pah1pah2 double mutants as compared to the wild-type. 26% increase in phosphatidic acid levels in pah1pah2 plants as compared to wild-type plants. The transgenic plants (35S::PAH1-GFP, pah1pah2 and 35S::PAH2-GFP, pah1pah2) recover the phenotype observed in pah1pah2 mutant. Endoplasmic reticulum-localized eukaryotic pathway of membrane lipid metabolism is compromised in pah1pah2 double mutants); Arabidopsis thaliana [Nakamura 2009]
- malfunction (downregulating LPIN-1 by RNAi results in the appearance of membrane sheets and other abnormal structures in the peripheral endoplasmic reticulum. Lpin-1 RNAi causes defects in nuclear envelope breakdown, abnormal chromosome segregation and irregular nuclear morphology. RNAi of lipin results in reduced body size and defects in lipid storage); Caenorhabditis elegans [Golden 2009]
- malfunction (enzyme deletion causes multiple phenotypes, especially severe hyphal defects, increased sensitivity to cell wall stress, and reduced virulence in mice); Candida albicans [Mu 2019]
- malfunction (fatty liver dystrophy mice carrying mutations within the lipin 1 gene display life-long deficiency in adipogenesis, insulin resistance, neonatal hepatosteatosis and hypertriglyceridemia, as well as increased atherosclerosis susceptibility. Lipin-1 deficiency results in the activation of the sterol regulatory element binding protein 1 and its target genes as well as in very high expression levels of stearoyl-CoA desaturase-1 and apoA-IV. Acute lipin-1 deficiency in the mouse liver abolishes fasting-induced activation of Ppara and several PPARalpha/PGC-1alpha target genes, such as Acadvl, Acadm and Fabp1); Mus musculus [Bou Khalil 2010]
- malfunction (in fat pads from mice deficient for lipin 1 (fld mice) and in 3T3-L1 adipocytes depleted of lipin 1 there is increased expression of several nuclear factor of activated T-cells target genes including TNFalpha, resistin, FABP4 and PPARgamma. Lipin 1 with the highly conserved amino-terminal NLIP domain deleted (DELTAN) is capable of both interaction and repression); Mus musculus [Kim 2010]
- malfunction (in mutants where both Wun and wun2 are disrupted, germ cells scatter throughout the embryo and eventually die); Drosophila melanogaster [Brindley 2009b]
- malfunction (knockdown of endogenous lipin-1 expression decreases the secretion of newly synthesized triglycerides); Rattus norvegicus [Reue 2009]
- malfunction (lack of wun2 in germ cells results in germ cell death); Drosophila melanogaster [Renault 2010]
- malfunction (lipid phosphate phosphatase-3-knockdown inhibits both U-87 and U-118 glioblastoma cell proliferation in culture and tumor growth in xenograft assays. Lipid phosphate phosphatase-3-knockdown reduces beta-catenin, cyclin-D1, and CD133 expression, with a concomitant increase in phosphorylated beta-catenin); Homo sapiens [Chatterjee 2011]
- malfunction (lipin 1 deficiency does not affect PAP-1 activity in neonatal mice and leads to hepatic triglyceride accumulation. Loss of lipin 2 markedly impairs hepatocyte PAP-1 activity but does not affect basal rates of triglyceride synthesis. Lipin 2 knockdown abrogates triglyceride synthesis under conditions of increased fatty acid availability); Mus musculus [Han 2010]
- malfunction (lipin 1 gene is mutated in the fatty liver dystrophy mouse, which displays features of generalized lipodystrophy, characterized by significant reduction in the adipose tissue mass and in the cellular lipid droplet content); Mus musculus [Siniossoglou 2009]
- malfunction (lipin-1 deficiency causes lipodystrophy, neonatal fatty liver, peripheral neuropathy, insulin resistance, and increased susceptibility to atherosclerosis); Mus musculus [Brindley 2009a]
- malfunction (lipin-1 deficiency in humans is not associated with lipodystrophy. In HeLa cells, knockdown of lipin-2 results in increased phosphatidate phosphatase activity, apparently as a result of compensatory upregulation of lipin-1); Homo sapiens [Bou Khalil 2010]
- malfunction (lipin-1 deficiency in rare human patients, causes acute myoglobinuria in childhood, does not result in lipodystrophy in these individuals. Muscle sample from a patient with lipin-1 deficiency reveals elevated phosphatidate levels. Rare patients with lipin-2 deficiency have a complex phenotype known as Majeed syndrome, characterized by recurrent osteomyelitis, fever, and anemia); Homo sapiens [Brindley 2009a]
- malfunction (lipin-1 deficiency produces lipodystrophy. In fatty liver dystrophy mice, occurrence of fatty liver and hypertriglyceridemia during the neonatal period, and peripheral neuropathy, which progresses throughout adulthood. Fatty liver dystrophy mice are lipodystrophic, develop insulin resistance, and have increased susceptibility to atherosclerosis. Lipin-2 cannot compensate for lipin-1 function in adipose tissue of fatty liver dystrophy mice); Mus musculus [Reue 2009]
- malfunction (mutations affecting lipin-1 and lipin-2 cause human disease. Human lipodystrophic subjects do not show causative mutations in the LPIN1 gene. Mutations in LPIN1 in patients with recurrent acute myoglobinuria in childhood. Distinct inactivating mutations in patients from several ethnic backgrounds and at dispersed locations throughout the lipin-1 protein structure. LPIN1 polymorphisms are associated with numerous metabolic traits, like insulin and/or glucose levels, resting metabolic rate, and systolic blood pressure. LPIN1 polymorphisms associated with response of type 2 diabetic patients to rosiglitazone. LPIN1 polymorphism can cause an amino acid substitution within the C-LIP domain, which is associated with statin-induced myopathy); Homo sapiens [Reue 2009]
- malfunction (nuclear localization is abrogated by mutating the consensus sumyolation motifs. Sumoylation site mutant of lipin-1alpha loses the capacity to coactivate the transcriptional (co-) activators PGC-1alpha and MEF2, consistent with its nuclear exclusion); Mus musculus [Liu 2009]
- malfunction (partitioning of substrate between the prokaryotic and eukaryotic pathways is perturbed in the pah1 pah2-1 double mutant. Both the total lipid content and the phospholipid content of pah1 pah2-1 mutant leaves and roots is greater than wild type on a per unit fresh weight basis); Arabidopsis thaliana [Eastmond 2011]
- malfunction (symptoms of the Majeed syndrome result from a loss of lipin-2 PAP activity. Loss of lipin-2 PAP activity in erythrocytes and lymphocytes may contribute to the anemia and inflammation phenotypes observed in Majeed syndrome patients); Homo sapiens [Donkor 2009]
- malfunction (the inhibition of stomatal opening is less sensitive to abscisic acid in lipid phosphate phosphatase 2-deficient plants than in wild type plants. Lipid phosphate phosphatase 2-deficient plants accumulate more phosphatidic acid than wild type and have a higher phosphatidic acid kinase activity); Arabidopsis thaliana [Paradis 2011]
- malfunction (yeast DELTAdpp1DELTAlpp1DELTApah1 mutant is complemented by Arabidopsis phosphatidate phosphatases PAH1 and PAH2 in vivo); Saccharomyces cerevisiae [Nakamura 2009]
- metabolism (isoform Pah1p is a bona fide substrate of protein kinase C. The phosphorylation reaction is time- and dose-dependent and dependent on the concentrations of ATP and Pah1p. The stoichiometry of the reaction is 0.8 mol of phosphate/mol of Pah1p. Unlike its phosphorylations by Pho85p-Pho80p and protein kinase A, which cause a significant reduction in phosphatidate phosphatase activity, the phosphorylation of Pah1p by protein kinase C has a small stimulatory effect on the enzyme activity. Protein kinase C does not have a major effect on Pah1p location or its function in triacylglycerol synthesis); Saccharomyces cerevisiae [Su 2014]
- metabolism (isoform Pah1p is stabilized in mutants with impaired proteasome and ubiquitination functions. The pre1 pre2 mutations that eliminate nearly all chymotrypsin-like activity of the 20 S proteasome have the greatest stabilizing effect on enzyme levels. Alteration in phosphatidate and/or diacylglycerol levels might be the signal that triggers Pah1p degradation); Saccharomyces cerevisiae [Pascual 2014]
- metabolism (target of rapamycin complex TORC1 inhibits the function of phosphatidate phosphatase Pah1, to prevent the accumulation of triacylglycerol. TORC1 regulates Pah1 in part indirectly by controlling the phosphorylation status of Nem1 within the Pah1-activating, heterodimeric Nem1-Spo7 protein phosphatase module); Saccharomyces cerevisiae [Dubots 2014]
- metabolism (the activity of the enzyme controls the expression of phosphatidylserine synthase for membrane phospholipid synthesis); Saccharomyces cerevisiae [Han 2017]
- metabolism (the enzyme is involved in triacylglycerol biosynthesis during lipogenesis); Yarrowia lipolytica [Hardman 2018]
- metabolism (the enzyme plays a major role in controlling the utilization of phosphatidate for the synthesis of triacylglycerol or membrane phospholipids); Saccharomyces cerevisiae [Park 2017]
- metabolism (the enzyme regulates phosphatidylcholine biosynthesis in Arabidopsis by phosphatidic acid-mediated activation of CTP:phosphocholine cytidylyltransferase activity); Arabidopsis thaliana [Craddock 2015]
- metabolism isoform lipin-1 binds to serine/threonine protein phosphatase-1 catalytic subunit through a HVRF binding motif. Mutating the HVRF motif in the highly conserved N terminus of lipin-1 greatly decreases serine/threonine protein phosphatase-1 catalytic subunit interaction. Mutations of other residues in the N terminus of lipin-1 also modulate serine/threonine protein phosphatase-1 catalytic subunit binding. Serine/threonine protein phosphatase-1 catalytic subuni binds poorly to a phosphomimetic mutant of lipin-1 andbinds well to the non-phosphorylatable lipin-1 mutant. Mutating the HVRFmotif also abrogates the nuclear translocation and phosphatidate phosphatase activity of lipin-1; Homo sapiens [Kok 2014]
- physiological function (LPP1 forms both homo- and hetero-oligomers. Full catalytic activity is not required for oligomerization); Cavia porcellus [Long 2008]
- physiological function (LPP2 forms a complex with the 32 kDa form of LPP3, but not with the 34 kDa form. LPP oligomers may regulate compartmentalized pools of sphingosine 1-phosphate and phosphatidic acid and contribute to the spatial signalling by these lipids within cells); Cricetulus griseus [Long 2008]
- physiological function (LPP3 activity is crucial for vascular and heart development); Mus musculus, Homo sapiens [Busnelli 2018]
- physiological function (LPP3 contains arginine-glycine-glutamate (RGE) cell adhesion sequence, but murine LPP3 also interacts with alpha5beta1 and alphavalpha3 integrins. Transgenic mice that overexpress LPP1 demonstrate no significant differences in circulating lysophosphatidate concentrations compared with control mice. LPP3 functions as a Wnt signaling antagonist. Mice that overexpress LPP1 have decreased birth weight, sparse curly hair, and defective spermatogenesis causing infertility. LPP1 controls lysophosphatidate removal from the blood, which increases circulating lysophosphatidate levels. LPP2 regulates the timing of S-phase entry, but it is not essential for cell cycle progression); Mus musculus [Brindley 2009b]

References:
[Berglund 1989] Berglund, L.; Björkhem, I.; Angelin, B.; Einarsson, K. Activation of rat liver cytosolic phosphatidic acid phosphatase by nucleoside diphosphates (1989), Biochim. Biophys. Acta, 1002, 382-387.
[Wells 1986] Wells, G.N.; Osborne, L.J.; Jamdar, S.C Isolation and characterization of multiple forms of Mg2+-dependent phosphatidate phosphohydrolase from rat adipose cytosol (1986), Biochim. Biophys. Acta, 878, 225-237.
[Pasquare de Garcia 1986] Pasquare de Garcia, S.J.; Giusto, N.M. Phosphatidate phosphatase activity in isolated rod outer segment from bovine retina (1986), Biochim. Biophys. Acta, 875, 195-202.
[Ide 1985] Ide, H.; Nakazawa, Y. Phosphatidate phosphatase in rat liver: the relationship between the activities with membrane-bound phosphatidate and aqueous dispersion of phosphatidate (1985), J. Biochem., 97, 45-54.
[Hosaka 1984] Hosaka, K.; Yamashita, S. Partial purification and properties of phosphatidate phosphatase in Saccharomyces cerevisiae (1984), Biochim. Biophys. Acta, 796, 102-109.
[Butterwith 1984] Butterwith, S.C.; Hopewell, R.; Brindley, D.N. Partial purification and characterization of the soluble phosphatidate phosphohydrolase of rat liver (1984), Biochem. J., 220, 825-833.
[Jamdar 1983] Jamdar, S.C.; Osborne, L.J. Glycerolipid biosynthesis in rat adipose tissue. 11. Effects of polyamines on Mg2+-dependent phosphatidate phosphohydrolase (1983), Biochim. Biophys. Acta, 752, 79-88.
[Casola 1979] Casola, P.G.; Possmayer, F. Pulmonary phosphatidic acid phosphatase. Properties of membrane-bound phosphatidate-dependent phosphatidic acid phosphatase in rat lung (1979), Biochim. Biophys. Acta, 574, 212-225.
[Carman 1997] Carman, G.M. Phosphatidate phosphatases and diacylglycerol pyrophosphate phosphatases in Saccharomyces cerevisiae and Escherichia coli (1997), Biochim. Biophys. Acta, 1348, 45-55.
[Hosaka 1975] Hosaka, K.; Yamashita, S.; Numa, S. Partial purification, properties, and subcellular distribution of rat liver phosphatidate phosphatase (1975), J. Biochem., 77, 501-509.
[Kanoh 1992] Kanoh, H.; Imai, S.; Yamada, K.; Sakane, F. Purification and properties of phosphatidic acid phosphatase from porcine thymus membranes (1992), J. Biol. Chem., 267, 25309-25314.
[Taylor 1993] Taylor, G.S.; Ladd, A.; James, J.; Greene, B.; English, D. Characterization of phosphatidic acid phosphohydrolase in neutrophil subcellular fractions (1993), Biochim. Biophys. Acta, 1175, 219-224.
[Schoonderwoerd 1990] Schoonderwoerd, K.; Broekhoven-Schokker, S.; Hulsmann, W.C.; Stam, H. Properties of phosphatidate phosphohydrolase and diacylglycerol acyltransferase activities in the isolated rat heart (1990), Biochem. J., 268, 487-492.
[Martin 1991] Martin, A.; Gomez-Munoz, A.; Jamal, Z.; Brindley, D.N. Characterization and assay of phosphatidate phosphatase (1991), Methods Enzymol., 197, 553-563.
[Berg 1997] Berg, S.; Wieslander, A. Purification of a phosphatase which hydrolyzes phosphatidic acid, a key intermediate in glucolipid synthesis in Acholeplasma laidlawii A membranes (1997), Biochim. Biophys. Acta, 1330, 225-232.
[Morlock 1991] Morlock, K.R.; McLaughlin, J.J.; Lin, Y.P.; Carman, G.M. Phosphatidate phosphatase from Saccharomyces cerevisiae. Isolation of 45- and 104-kDa forms of the enzyme that are differentially regulated by inositol (1991), J. Biol. Chem., 266, 3586-3593.
[Fleming 1995] Fleming, I.N.; Yeaman, S.J. Purification and characterization of N-ethylmaleimide-insensitive phosphatidic acid phosphohydrolase (PAP2) from rat liver (1995), Biochem. J., 308, 983-989.
[English 1997] English, D.; Martin, M.; Harvea, K.A.; Akard, L.P.; Allen, R.; Widlanski, T.S.; Garcia, J.G.; Siddiqui, R.A. Characterization and purification of neutrophil ecto-phosphatidic acid phosphohydrolase (1997), Biochem. J., 324, 941-950.
[Furneisen 2000] Furneisen, J.M.; Carman, G.M. Enzymological properties of the LPP1-encoded lipid phosphatase from Saccharomyces cerevisiae (2000), Biochim. Biophys. Acta, 1484, 71-82.
[Han 2006] Han, G.S.; Wu, W.I.; Carman, G.M. The Saccharomyces cerevisiae lipin homologue is a Mg2+-dependent phosphatidate phosphatase enzyme (2006), J. Biol. Chem., 281, 9210-9218.
[Burgdorf 2008] Burgdorf, C.; Prey, A.; Richardt, G.; Kurz, T. A HPLC-fluorescence detection method for determination of phosphatidic acid phosphohydrolase activity: application in human myocardium (2008), Anal. Biochem., 374, 291-297.
[Gowri 2007] Gowri, P.M.; Sengupta, S.; Bertera, S.; Katzenellenbogen, B.S. Lipin1 regulation by estrogen in uterus and liver: implications for diabetes and fertility (2007), Endocrinology, 148, 3685-3693.
[Mechtcheriakova 2007] Mechtcheriakova, D.; Wlachos, A.; Sobanov, J.; Bornancin, F.; Zlabinger, G.; Baumruker, T.; Billich, A. FTY720-phosphate is dephosphorylated by lipid phosphate phosphatase 3 (2007), FEBS Lett., 581, 3063-3068.
[Takeuchi 2007] Takeuchi, M.; Harigai, M.; Momohara, S.; Ball, E.; Abe, J.; Furuichi, K.; Kamatani, N. Cloning and characterization of DPPL1 and DPPL2, representatives of a novel type of mammalian phosphatidate phosphatase (2007), Gene, 399, 174-180.
[Han 2004] Han, G.S.; Johnston, C.N.; Carman, G.M. Vacuole membrane topography of the DPP1-encoded diacylglycerol pyrophosphate phosphatase catalytic site from Saccharomyces cerevisiae (2004), J. Biol. Chem., 279, 5338-5345.
[Donkor 2007] Donkor, J.; Sariahmetoglu, M.; Dewald, J.; Brindley, D.N.; Reue, K. Three mammalian lipins act as phosphatidate phosphatases with distinct tissue expression patterns (2007), J. Biol. Chem., 282, 3450-3457.
[Han 2007] Han, G.S.; Siniossoglou, S.; Carman, G.M. The cellular functions of the yeast lipin homolog PAH1p are dependent on its phosphatidate phosphatase activity (2007), J. Biol. Chem., 282, 37026-37035.
[Long 2008] Long, J.S.; Pyne, N.J.; Pyne, S. Lipid phosphate phosphatases form homo- and hetero-oligomers: catalytic competency, subcellular distribution and function (2008), Biochem. J., 411, 371-377.
[Zhang 2008a] Zhang, Y.; Yang, Z.; Huang, X.; Peng, J.; Fei, X.; Gu, S.; Xie, Y.; Ji, C.; Mao, Y. Cloning, expression, and characterization of a thermostable PAP2L2, a new member of the type-2 phosphatidic acid phosphatase family from Geobacillus toebii T-85 (2008), Biosci. Biotechnol. Biochem., 72, 3134-3141.
[Havriluk 2008] Havriluk, T.; Lozy, F.; Siniossoglou, S.; Carman, G. Colorimetric determination of pure Mg2+-dependent phosphatidate phosphatase activity (2008), Anal. Biochem., 373, 392-394.
[Brindley 2009a] Brindley, D.N.; Pilquil, C.; Sariahmetoglu, M.; Reue, K. Phosphatidate degradation: phosphatidate phosphatases (lipins) and lipid phosphate phosphatases (2009), Biochim. Biophys. Acta, 1791, 956-961.
[Donkor 2009] Donkor, J.; Zhang, P.; Wong, S.; OLoughlin, L.; Dewald, J.; Kok, B.P.; Brindley, D.N.; Reue, K. A conserved serine residue is required for the phosphatidate phosphatase activity but not the transcriptional coactivator functions of lipin-1 and lipin-2 (2009), J. Biol. Chem., 284, 29968-29978.
[Han 2010] Han, G.S.; Carman, G.M. Characterization of the human LPIN1-encoded phosphatidate phosphatase isoforms (2010), J. Biol. Chem., 285, 14628-14638.
[Gorjanacz 2009] Gorjanacz, M.; Mattaj, I.W. Lipin is required for efficient breakdown of the nuclear envelope in Caenorhabditis elegans (2009), J. Cell Sci., 122, 1963-1969.
[Golden 2009] Golden, A.; Liu, J.; Cohen-Fix, O. Inactivation of the C. elegans lipin homolog leads to ER disorganization and to defects in the breakdown and reassembly of the nuclear envelope (2009), J. Cell Sci., 122, 1970-1978.
[Reue 2009] Reue, K.; Dwyer, J.R. Lipin proteins and metabolic homeostasis (2009), J. Lipid Res., 50 Suppl, S109-S114.
[Brindley 2009b] Brindley, D.N.; Pilquil, C. Lipid phosphate phosphatases and signaling (2009), J. Lipid Res., 50 Suppl, S225-S230.
[Humtsoe 2010] Humtsoe, J.O.; Liu, M.; Malik, A.B.; Wary, K.K. Lipid phosphate phosphatase 3 stabilization of beta-catenin induces endothelial cell migration and formation of branching point structures (2010), Mol. Cell. Biol., 30, 1593-1606.
[Kim 2010] Kim, H.B.; Kumar, A.; Wang, L.; Liu, G.H.; Keller, S.R.; Lawrence, J.C.; Finck, B.N.; Harris, T.E. Lipin 1 represses NFATc4 transcriptional activity in adipocytes to inhibit secretion of inflammatory factors (2010), Mol. Cell. Biol., 30, 3126-3139.
[Liu 2009] Liu, G.H.; Gerace, L. Sumoylation regulates nuclear localization of lipin-1alpha in neuronal cells (2009), PLoS ONE, 4, e7031.
[Nakamura 2009] Nakamura, Y.; Koizumi, R.; Shui, G.; Shimojima, M.; Wenk, M.R.; Ito, T.; Ohta, H. Arabidopsis lipins mediate eukaryotic pathway of lipid metabolism and cope critically with phosphate starvation (2009), Proc. Natl. Acad. Sci. USA, 106, 20978-20983.
[Siniossoglou 2009] Siniossoglou, S. Lipins, lipids and nuclear envelope structure (2009), Traffic, 10, 1181-1187.
[Bou Khalil 2010] Bou Khalil, M.; Blais, A.; Figeys, D.; Yao, Z. Lipin - The bridge between hepatic glycerolipid biosynthesis and lipoprotein metabolism (2010), Biochim. Biophys. Acta, 1801, 1249-1259.
[Renault 2010] Renault, A.D.; Kunwar, P.S.; Lehmann, R. Lipid phosphate phosphatase activity regulates dispersal and bilateral sorting of embryonic germ cells in Drosophila (2010), Development, 137, 1815-1823.
[Fakas 2011] Fakas, S.; Qiu, Y.; Dixon, J.L.; Han, G.S.; Ruggles, K.V.; Garbarino, J.; Sturley, S.L.; Carman, G.M. Phosphatidate phosphatase activity plays key role in protection against fatty acid-induced toxicity in yeast (2011), J. Biol. Chem., 286, 29074-29085.
[Chatterjee 2011] Chatterjee, I.; Humtsoe, J.O.; Kohler, E.E.; Sorio, C.; Wary, K.K. Lipid phosphate phosphatase-3 regulates tumor growth via beta-catenin and Cyclin-D1 signaling (2011), Mol. Cancer, 10, 51.
[Paradis 2011] Paradis, S.; Villasuso, A.L.; Aguayo, S.S.; Maldiney, R.; Habricot, Y.; Zalejski, C.; Machado, E.; Sotta, B.; Miginiac, E.; Jeannette, E. Arabidopsis thaliana lipid phosphate phosphatase 2 is involved in abscisic acid signalling in leaves (2011), Plant Physiol. Biochem., 49, 357-362.
[Eastmond 2011] Eastmond, P.J.; Quettier, A.L.; Kroon, J.T.; Craddock, C.; Adams, N.; Slabas, A.R. A phosphatidate phosphatase double mutant provides a new insight into plant membrane lipid homeostasis (2011), Plant Signal. Behav., 6, 526-527.
[Karanasios 2010] Karanasios, E.; Han, G.S.; Xu, Z.; Carman, G.M.; Siniossoglou, S. A phosphorylation-regulated amphipathic helix controls the membrane translocation and function of the yeast phosphatidate phosphatase (2010), Proc. Natl. Acad. Sci. USA, 107, 17539-17544.
[Kok 2014] Kok, B.P.; Skene-Arnold, T.D.; Ling, J.; Benesch, M.G.; Dewald, J.; Harris, T.E.; Holmes, C.F.; Brindley, D.N. Conserved residues in the N terminus of lipin-1 are required for binding to protein phosphatase-1c, nuclear translocation, and phosphatidate phosphatase activity (2014), J. Biol. Chem., 289, 10876-10886.
[Su 2014] Su, W.M.; Han, G.S.; Carman, G.M. Cross-talk phosphorylations by protein kinase C and Pho85p-Pho80p protein kinase regulate Pah1p phosphatidate phosphatase abundance in Saccharomyces cerevisiae (2014), J. Biol. Chem., 289, 18818-18830.
[Pascual 2014] Pascual, F.; Hsieh, L.S.; Soto-Cardalda, A.; Carman, G.M. Yeast Pah1p phosphatidate phosphatase is regulated by proteasome-mediated degradation (2014), J. Biol. Chem., 289, 9811-9822.
[Dubots 2014] Dubots, E.; Cottier, S.; Peli-Gulli, M.P.; Jaquenoud, M.; Bontron, S.; Schneiter, R.; De Virgilio, C. TORC1 regulates Pah1 phosphatidate phosphatase activity via the Nem1/Spo7 protein phosphatase complex (2014), PLoS ONE, 9, e104194.
[Cao 2014] Cao, H.; Sethumadhavan, K.; Grimm, C.C.; Ullah, A.H. Characterization of a soluble phosphatidic acid phosphatase in bitter melon (Momordica charantia) (2014), PLoS ONE, 9, e106403.
[Busnelli 2018] Busnelli, M.; Manzini, S.; Parolini, C.; Escalante-Alcalde, D.; Chiesa, G. Lipid phosphate phosphatase 3 in vascular pathophysiology (2018), Atherosclerosis, 271, 156-165 .
[Touat-Hamici 2016] Touat-Hamici, Z.; Weidmann, H.; Blum, Y.; Proust, C.; Durand, H.; Iannacci, F.; Codoni, V.; Gaignard, P.; Therond, P.; Civelek, M.; Karabina, S.A.; Lusis, A.J.; Cambien, F.; Ninio, E. Role of lipid phosphate phosphatase 3 in human aortic endothelial cell function (2016), Cardiovasc. Res., 112, 702-713 .
[Mu 2019] Mu, C.; Pan, C.; Han, Q.; Liu, Q.; Wang, Y.; Sang, J. Phosphatidate phosphatase Pah1 has a role in the hyphal growth and virulence of Candida albicans (2019), Fungal Genet. Biol., 124, 47-58 .
[Han 2017] Han, G.S.; Carman, G.M. Yeast PAH1-encoded phosphatidate phosphatase controls the expression of CHO1-encoded phosphatidylserine synthase for membrane phospholipid synthesis (2017), J. Biol. Chem., 292, 13230-13242 .
[Park 2017] Park, Y.; Han, G.S.; Carman, G.M. A conserved tryptophan within the WRDPLVDID domain of yeast Pah1 phosphatidate phosphatase is required for its in vivo function in lipid metabolism (2017), J. Biol. Chem., 292, 19580-19589 .
[Nakano 2015] Nakano, M.; Yoshioka, H.; Ohnishi, K.; Hikichi, Y.; Kiba, A. Cell death-inducing stresses are required for defense activation in DS1-phosphatidic acid phosphatase-silenced Nicotiana benthamiana (2015), J. Plant Physiol., 184, 15-19 .
[Craddock 2015] Craddock, C.P.; Adams, N.; Bryant, F.M.; Kurup, S.; Eastmond, P.J. Phosphatidic acid phosphohydrolase regulates phosphatidylcholine biosynthesis in Arabidopsis by phosphatidic acid-mediated activation of CTP phosphocholine cytidylyltransferase activity (2015), Plant Cell, 27, 1251-1264 .
[Guo 2015] Guo, A.; Cai, J.; Luo, X.; Zhang, S.; Hou, J.; Li, H.; Cai, X. Cloning and characterization of three Eimeria tenella lipid phosphate phosphatases (2015), PLoS ONE, 10, e122736 .
[Hardman 2018] Hardman, D.; Ukey, R.; Fakas, S. Phosphatidate phosphatase activity is induced during lipogenesis in the oleaginous yeast Yarrowia lipolytica (2018), Yeast, 35, 619-625 .